Target: RIT1
Organism: Homo sapiens
Identifier: Q92963
Protein name: GTP-binding protein Rit1

Regulation collected from pathway and interaction resources:
AFDN (Afadin) activates RIT1 [HPRD, InnateDB, SIGNOR, SPIKE; PMID 10545207, 17145710]
RALGDS (Ral guanine nucleotide dissociation stimulator) activates RIT1 [HPRD, InnateDB, SIGNOR, SPIKE; PMID 10545207, 17145710]
RLF (Zinc finger protein Rlf) activates RIT1 [HPRD, InnateDB, Lit-BM-17, SIGNOR; PMID 10545207]
Signalling regulators without a cited paper, each activates RIT1: BDNF, NGF, NTF3, NTF4, NTRK1, NTRK2, NTRK3 [Wang]
Signalling regulators without a cited paper, each inhibits RIT1: CUL3+LZTR1 [KEGG-MEDICUS]
AR (Androgen receptor) regulates transcription of RIT1 [HTRIdb; PMID 20610535]
HIF1A (Hypoxia-inducible factor 1-alpha) regulates transcription of RIT1 [HTRIdb; PMID 19828020]
STAT1 (Signal transducer and activator of transcription 1-alpha/beta) regulates transcription of RIT1 [PAZAR; PMID 17558387]
Phosphorylation at Ser209 by CDK1 [PhosphoSite]
Binding partners, no direction known: AP2A1 [HPRD, SPIKE; PMID 16169070]; IFRD1 [HPRD, SPIKE; PMID 16169070]; LRIF1 [HPRD, SPIKE; PMID 16169070]; PTN [HPRD, SPIKE; PMID 16169070, 16713569]; RGL1 [HPRD, SPIKE; PMID 10545207, 17145710]

Intercellular roles and location: intracellular, plasma membrane
SIGNOR pathways: Noonan syndrome